A KEGG ortholog group

Pathways:
MAPK signaling pathway (map04010)

Name of this ortholog: astrocytic phosphoprotein PEA-15
KEGG ortholog K29115
Symbol: PEA15

Genes in model organisms:
Homo sapiens (human): PEA15
Danio rerio (zebrafish): pea15
